An enzyme

## Reaction
  Cleaves various synthetic substrates with Arg or Lys at the P1 position and prefers small side-chain amino acids, such as Ala and Gly, at the P2 position

This enzyme is matriptase.
EC 3.4.21.109
Class: Hydrolases > Acting on peptide bonds (peptidases) > Serine endopeptidases
Also called: serine protease 14; membrane-type serine protease 1; MT-SP1; prostamin; serine protease TADG-15; tumor-associated differentially-expressed gene 15 protein; ST14; breast cancer 80 kDa protease; epithin; serine endopeptidase SNC19; matriptase-1; matriptase-2; matriptase-3; TMPRSS6 (gene name)

## Comment
  This trypsin-like integral-membrane serine peptidase has been implicated in breast cancer invasion and metastasis [1,2]. The enzyme can activate hepatocyte growth factor/scattering factor (HGF/SF) by cleavage of the two-chain forms at an Arg residue to give active alpha- and beta-HGF, but It does not activate plasminogen, which shares high homology with HGF [1]. The enzyme can also activate urokinase plasminogen activator (uPA), which initiates the matrix-degrading peptidase cascade [1,2]. Hemojuvelin has been shown to be a physiological substrate for matriptase-2 [5]. Belongs in peptidase family S1A.

## Orthologs
  suppressor of tumorigenicity protein 14 (ST14, PRSS14, K08670): human ST14

## History
  EC 3.4.21.109 created 2006, modified 2022

## References
  Lee SL et al. Activation of hepatocyte growth factor and urokinase/plasminogen activator by matriptase, an epithelial membrane serine protease. J Biol Chem 275:36720-5 (2000) PMID:10962009
  Lin CY et al. Molecular cloning of cDNA for matriptase, a matrix-degrading serine protease with trypsin-like activity. J Biol Chem 274:18231-6 (1999) PMID:10373424
  Ramsay AJ et al. The type II transmembrane serine protease matriptase-2--identification, structural features, enzymology, expression pattern and potential roles. Front Biosci 13:569-79 (2008) PMID:17981570
  Kojima K et al. The activity of a type II transmembrane serine protease, matriptase, is dependent solely on the catalytic domain. Biosci Biotechnol Biochem 73:454-6 (2009) PMID:19202271
  Wysocka M et al. Substrate specificity of human matriptase-2. Biochimie 97:121-7 (2014) PMID:24161741
